EC 1.14.19.38: acyl-lipid DELTA6-acetylenase (BRENDA)
Synonyms: DELTA6-fatty acyl desaturase, DES6
MetaCyc pathways: dicranin biosynthesis

Protein:
- Ceratodon purpureus [Sperling 2000]

Natural substrates and products:
- the bifunctional enzyme can introduce a DELTA6-cis-double bond into 9,12,(15)-C18-polyenoic acids as well as converting a DELTA6-cis-double bond to a DELTA6-triple bond; Ceratodon purpureus [Sperling 2000]
- gamma-linolenoyl-[glycerolipid] + ferrocytochrome b5 + O2 + H+ -> (9Z,12Z)-octadeca-9,12-dien-6-ynoyl-[glycerolipid] + ferricytochrome b5 + H2O; Ceratodon purpureus [Sperling 2000]
- stearidonoyl-[glycerolipid] + ferrocytochrome b5 + O2 + H+ -> (9Z,12Z,15Z)-octadeca-9,12,15-trien-6-ynoyl-[glycerolipid] + ferricytochrome b5 + H2O; Ceratodon purpureus [Sperling 2000]

Cofactors:
- cytochrome b5; Ceratodon purpureus [Sperling 2000]

Cloning:
- expressed in Saccharomyces cerevisiae strain InvSc1; Ceratodon purpureus [Sperling 2000]

Names used:
- DELTA6-fatty acyl desaturase; Ceratodon purpureus [Sperling 2000]
- DES6; Ceratodon purpureus [Sperling 2000]

References:
[Sperling 2000] Sperling, P.; Lee, M.; Girke, T.; Zaehringer, U.; Stymne, S.; Heinz, E. A bifunctional delta-fatty acyl acetylenase/desaturase from the moss Ceratodon purpureus. A new member of the cytochrome b5 superfamily (2000), Eur. J. Biochem., 267, 3801-3811.